RHEA:62500: L-arginyl-AMP + holo-[peptidyl-carrier protein] = L-arginyl-[peptidyl-carrier protein] + AMP + H(+)

Participants:
- L-arginyl-AMP [L-arginyl-AMP(1+)]: CHEBI:144944; formula C16H27N9O8P, charge 1; SMILES NC(=[NH2+])NCCC[C@H]([NH3+])C(=O)OP(=O)([O-])OC[C@H]1O[C@@H](n2cnc3c(N)ncnc32)[C@H](O)[C@@H]1O
- holo-[peptidyl-carrier protein]: GENERIC:11480; reactive part O-(pantetheine-4'-phosphoryl)-L-serine residue (CHEBI:64479)
- L-arginyl-[peptidyl-carrier protein]: GENERIC:15940; reactive part O-[S-(L-arginyl)pantetheine-4'-phosphoryl]serine residue (CHEBI:144966)
- AMP [adenosine 5'-monophosphate(2−)]: CHEBI:456215; formula C10H12N5O7P, charge -2; SMILES Nc1ncnc2c1ncn2[C@@H]1O[C@H](COP(=O)([O-])[O-])[C@@H](O)[C@H]1O
- H(+) [hydron]: CHEBI:15378; formula H, charge 1; SMILES [H+]
Reaction SMILES (left to right): NC(=[NH2+])NCCC[C@H]([NH3+])C(=O)OP(=O)([O-])OC[C@H]1O[C@@H](N2C=NC3=C2N=CN=C3N)[C@H](O)[C@@H]1O.*N[C@@H](COP(=O)([O-])OCC(C)(C)[C@@H](O)C(=O)NCCC(=O)NCCS)C(*)=O>>*N[C@@H](COP(=O)([O-])OCC(C)(C)[C@@H](O)C(=O)NCCC(=O)NCCSC(=O)[C@@H]([NH3+])CCCNC(N)=[NH2+])C(*)=O.NC1=NC=NC2=C1N=CN2[C@@H]1O[C@H](COP(=O)([O-])[O-])[C@@H](O)[C@H]1O.[H+]
Status: approved, chemically balanced.
Cross-references: MetaCyc RXN-19499; KEGG R12574
Comment: RHEA:62500 part of RHEA:62492

Literature: PMID:17159203
